Reaction: O2 + 4-Methylcatechol <-> 3-Methyl-cis,cis-hexadienedioate (SABIO-RK)
Pathways: Degradation of aromatic compounds; Microbial metabolism in diverse environments; Toluene degradation
KEGG Reaction: R05299
MetaNetX Reaction: MNXR109463
MetaCyc Reaction: RXN-10080

Candida albicans: catechol 1,2-dioxygenase (EC 1.13.11.1), HQD2 (P86029). Source: Purification and characterization of a catechol 1,2-dioxygenase from a phenol degrading Candida albicans TL3 (PMID 17089147).
  4-Methylcatechol + O2 => 3-Methyl-cis,cis-hexadienedioate; pH 8.3, 25 °C; kcat 5.6 s^-1, Km(4-Methylcatechol) 2.16e-05 M, concentration(unknown compound) 0.000136 mg/ml